Caption: The abundance of each metabolite and hormone is represented by a heat map. The grayed metabolites were not detected. The relative changes in the metabolites levels at callus and RS stage were calculated by determining callus/cotyledon or RS/cotyledon ratio of individual metabolites for each genotype. Log2 ratios of fold changes are given by shades of different colours depicted in scale bar (-20 ↔ +20) on top left-hand corner. In the metabolic pathway, sugars (red), amino acids (black), organic acids (green), fatty acids (yellow), monoamines (pink), nucleotides (green), hydroxycinnamic acids (brown) and phytohormones (blue) are shown with respective color. The solid arrow indicates direct conversion between metabolites, the bidirectional arrow shows inter-changeable metabolites, two arrows signify metabolite conversion includes two to three steps and the long dotted arrow indicates conversion includes more than three steps.
Paper: Metabolomic homeostasis shifts after callus formation and shoot regeneration in tomato. Alka Kumari, et al. PLoS One. 2017;12(5):e0176978. PMC5421760, F1
Pathway figure: Metabolomic homeostasis shifts after callus formation and shoot regeneration in tomato
